GYS1 (Homo sapiens): relations recorded in INOH
These relations were computed from reaction records, so a cited paper may support only one of the underlying steps. Where INOH names a whole class, such as kinases, every member is listed, tested or not.

GYS1 controls consumption of UDP-D-glucose [PMID 17478001].
GYS1 controls production of UTP [PMID 17478001].